Ligand: Dh31
Organism: Drosophila melanogaster
Protein name: Diuretic hormone class 2

Receptors in cell-cell communication lists:
Dh31-R: listed by FlyPhoneDB, FlyPhoneDB2; other; high rank; annotation